CARD9 (Homo sapiens): relations recorded in Comparative Toxicogenomics Database

CARD9 is affected by 2,3,7,8-tetrachlorodibenzodioxine [PMID 22574217]; Arsenic Trioxide [PMID 20471514]; Licochalcone B [PMID 33647349]; N(alpha)-methyl-L-tryptophan [PMID 31054353]; all-trans-retinoic acid [PMID 23724009]; amiodarone [PMID 19774075]; aristolochic acid A [PMID 33212167]; atrazine [PMID 22378314, 31315571, 36841081]; bortezomib [PMID 20471514]; caffeine [PMID 35688186]; copper(II) sulfate [PMID 19549813]; cyclosporin A [PMID 25562108, 27989131]; diazinon [PMID 22964155]; iron dichloride [PMID 35984750]; paracetamol [PMID 29067470]; propanal [PMID 26079696]; prothioconazole [PMID 35048155]; silicon dioxide [PMID 23806026, 25895662]; sodium arsenite [PMID 29361514, 34032870]; sodium dichromate [PMID 17685462]; thapsigargin [PMID 22378314]; tunicamycin [PMID 22378314]; urethane [PMID 28818685]; valproic acid [PMID 29154799].